Organism: Homo sapiens

Regulation collected from pathway and interaction resources:
1. AR (Androgen receptor) regulates transcription of [this gene product] [HTRIdb; PMID 20610535]
2. FOXP3 (Forkhead box protein P3) regulates transcription of [this gene product] [HTRIdb; PMID 20554955]
3. Binding partners, no direction known: CDC73 [HINT, IntAct; PMID 15923622, 16024656, 19136632, 20178742, 26496610, 29774127, 33961781]; CTNNB1 [HPRD, SPIKE; PMID 16630820, 17145710, 17599057]; PAF1 [HINT, HuRI, IntAct; PMID 16024656, 19410543, 20178742, 26496610, 32541898, 33961781, 34526721, 35709268, 25416956, 32296183]

Intercellular roles and location: intracellular

Target: LEO1
Identifier: Q8WVC0
Protein name: RNA polymerase-associated protein LEO1